Pathway: mycolic acid biosynthesis
Organism: Mycobacterium tuberculosis (strain ATCC 25618 / H37Rv)

Class: Lipid metabolism

Member: Biotin-dependent acyl-coenzyme A carboxylase alpha3 subunit, gene accA3 (Rv3285), UniProt P96890, EC 6.3.4.14
  N(6)-biotinyl-L-lysyl-[protein] + hydrogencarbonate + ATP => N(6)-carboxybiotinyl-L-lysyl-[protein] + ADP + phosphate + H(+) [RHEA:13501] PMID:16354663, PMID:16385038, PMID:17114269
  Cofactors: Mg(2+), Mn(2+), biotin
  Regulation: Carboxylase activity of the AccA3/AccD5 complex is stimulated by interaction with the epsilon subunit AccE5 (PubMed:16354663, PubMed:16385038). Activity of the AccA3/AccD6 complex is inhibited by interaction with AccE5 and by dimethyl itaconate, C75, haloxyfop, cerulenin, and 1,2-cyclohexanedione (PubMed:17114269).
  Function: Component of a biotin-dependent acyl-CoA carboxylase complex. This subunit catalyzes the ATP-dependent carboxylation of the biotin carried by the biotin carboxyl carrier (BCC) domain, resulting in the formation of carboxyl biotin (PubMed:16354663, PubMed:16385038, PubMed:17114269). When associated with the beta5 subunit AccD5, is involved in the carboxylation of acetyl-CoA and propionyl-CoA, with a preference for propionyl-CoA (PubMed:16354663, PubMed:16385038). When associated with the beta6 subunit AccD6, is involved in the carboxylation of acetyl-CoA and propionyl-CoA, with a preference for acetyl-CoA (PubMed:17114269). When associated with the beta4 subunit AccD4, the beta5 subunit AccD5 and the epsilon subunit AccE5, forms the LCC complex, which is involved in the carboxylation of long chain acyl-CoA (PubMed:16354663, PubMed:28222482). The LCC complex can use C16-C24 substrates, the highest specific activity is obtained with carboxy-C20-CoA (PubMed:28222482).
  Evidence for the pathway: curator inference (PMID:16385038, PMID:17114269)
Member: Biotin-dependent acetyl-/propionyl-coenzyme A carboxylase beta5 subunit, gene accD5 (Rv3280), UniProt P9WQH7, EC 2.1.3.15, 2.1.3.-
  N(6)-carboxybiotinyl-L-lysyl-[protein] + acetyl-CoA => N(6)-biotinyl-L-lysyl-[protein] + malonyl-CoA [RHEA:54728] PMID:16354663, PMID:16385038, PMID:28222482
  N(6)-carboxybiotinyl-L-lysyl-[protein] + propanoyl-CoA => methylmalonyl-CoA + N(6)-biotinyl-L-lysyl-[protein] [RHEA:66612] PMID:16354663, PMID:16385038, PMID:28222482
  Regulation: Carboxylase activity of the AccA3/AccD5 complex is stimulated by interaction with AccE5.
  Function: Component of a biotin-dependent acyl-CoA carboxylase complex. This subunit transfers the CO2 from carboxybiotin to the CoA ester substrate (PubMed:16354663, PubMed:16385038, PubMed:28222482). When associated with the alpha3 subunit AccA3, is involved in the carboxylation of acetyl-CoA and propionyl-CoA, with a preference for propionyl-CoA (PubMed:16354663, PubMed:16385038, PubMed:28222482). Is also required for the activity of the long-chain acyl-CoA carboxylase (LCC) complex (PubMed:28222482).
  Evidence for the pathway: curator inference (PMID:16385038, PMID:28222482)
Member: Biotin-dependent acetyl-/propionyl-coenzyme A carboxylase beta6 subunit, gene accD6 (Rv2247), UniProt P9WQH5, EC 2.1.3.15, 2.1.3.-
  N(6)-carboxybiotinyl-L-lysyl-[protein] + acetyl-CoA => N(6)-biotinyl-L-lysyl-[protein] + malonyl-CoA [RHEA:54728] PMID:17114269, PMID:25092705
  N(6)-carboxybiotinyl-L-lysyl-[protein] + propanoyl-CoA => methylmalonyl-CoA + N(6)-biotinyl-L-lysyl-[protein] [RHEA:66612] PMID:17114269
  Regulation: Activity of the AccA3/AccD6 complex is inhibited by interaction with the epsilon subunit AccE5 (PubMed:17114269). Inhibited by dimethyl itaconate, C75, the herbicide haloxyfop, cerulenin, and 1,2-cyclohexanedione (PubMed:17114269, PubMed:25092705).
  Function: Component of a biotin-dependent acyl-CoA carboxylase complex. This subunit transfers the CO2 from carboxybiotin to the CoA ester substrate (PubMed:17114269). When associated with the alpha3 subunit AccA3, is involved in the carboxylation of acetyl-CoA and propionyl-CoA, with a preference for acetyl-CoA (PubMed:17114269).
  Evidence for the pathway: experimental (PMID:21984794, PMID:17114269)
Member: Cyclopropane mycolic acid synthase 1, gene cmaA1 (Rv3392c), UniProt P9WPB7, EC 2.1.1.79
  a 1-acyl-2-(9Z)-enoyl-sn-glycero-3-phospholipid + S-adenosyl-L-methionine = a 1-acyl-2-(9-cyclopronane)-acyl-sn-glycero-3-phospholipid + S-adenosyl-L-homocysteine + H(+) [RHEA:11988] PMID:7592990
  Location: Cytoplasm
  Function: Catalyzes the conversion of a double bond to a cyclopropane ring at the distal position of an alpha mycolic acid via the transfer of a methylene group from S-adenosyl-L-methionine. Cyclopropanated mycolic acids are key factors participating in cell envelope permeability, host immunomodulation and persistence.
  Evidence for the pathway: curator inference (PMID:7592990)
Member: Cyclopropane mycolic acid synthase 2, gene cmaA2 (Rv0503c), UniProt P9WPB5, EC 2.1.1.79
  a 1-acyl-2-(9Z)-enoyl-sn-glycero-3-phospholipid + S-adenosyl-L-methionine = a 1-acyl-2-(9-cyclopronane)-acyl-sn-glycero-3-phospholipid + S-adenosyl-L-homocysteine + H(+) [RHEA:11988] PMID:11092877, PMID:7592990
  Regulation: Inhibited by S-adenosyl-N-decyl-aminoethyl (SADAE) and thiacetazone (TAC).
  Location: Cytoplasm
  Function: Catalyzes the formation of trans cyclopropanated ketomycolate or methoxymycolate through the conversion of a double bond to a cyclopropane ring at the proximal position of an oxygenated mycolic acid via the transfer of a methylene group from S-adenosyl-L-methionine. In the absence of MmaA2, CmaA2 has a non-specific cis-cyclopropanating activity and is able to catalyze the conversion of a double bond to a cis cyclopropane ring at the distal position of an alpha mycolic acid. Cyclopropanated mycolic acids are key factors participating in cell envelope permeability, host immunomodulation and persistence.
  Evidence for the pathway: curator inference (PMID:11092877, PMID:7592990)
Member: Mycobacterial beta-ketoacyl-[acyl-carrier-protein] synthase III, gene fabH (Rv0533c), UniProt P9WNG3, EC 2.3.1.301
  dodecanoyl-CoA + malonyl-[ACP] + H(+) => 3-oxotetradecanoyl-[ACP] + CO2 + CoA [RHEA:43640] PMID:10840036, PMID:11278743, PMID:16040614, PMID:18096200
  hexanoyl-CoA + malonyl-[ACP] + H(+) => 3-oxooctanoyl-[ACP] + CO2 + CoA [RHEA:42256] PMID:11278743, PMID:16040614
  octanoyl-CoA + malonyl-[ACP] + H(+) => 3-oxodecanoyl-[ACP] + CO2 + CoA [RHEA:42264] PMID:10840036, PMID:11278743, PMID:16040614
  decanoyl-CoA + malonyl-[ACP] + H(+) => 3-oxododecanoyl-[ACP] + CO2 + CoA [RHEA:43652] PMID:10840036, PMID:16040614
  tetradecanoyl-CoA + malonyl-[ACP] + H(+) => 3-oxohexadecanoyl-[ACP] + CO2 + CoA [RHEA:43644] PMID:10840036, PMID:11278743, PMID:16040614
  malonyl-[ACP] + hexadecanoyl-CoA + H(+) => 3-oxooctadecanoyl-[ACP] + CO2 + CoA [RHEA:43648] PMID:10840036, PMID:11278743, PMID:16040614
  Regulation: Phosphorylation on Thr-45 decreases activity (PubMed:19074144). Sensitive to thiolactomycin and resistant to cerulenin in vitro (PubMed:10840036). Inhibited by decylSSCoA, which modify both of the active site cysteines through disulfide linkage to the decylthio-group (PubMed:18096200).
  Location: Cytoplasm
  Evidence for the pathway: curator inference (PMID:10840036)
Member: Long-chain-fatty-acid--AMP ligase FadD32, gene fadD32 (Rv3801c), UniProt O53580, EC 6.2.1.20
  a long-chain fatty acid + holo-[ACP] + ATP => a long-chain fatty acyl-[ACP] + AMP + diphosphate [RHEA:45588] PMID:19436070
  dodecanoate + holo-[ACP] + ATP => dodecanoyl-[ACP] + AMP + diphosphate [RHEA:63620] PMID:19436070
  tetradecanoate + holo-[ACP] + ATP => tetradecanoyl-[ACP] + AMP + diphosphate [RHEA:64888] PMID:19477415
  hexadecanoate + holo-[ACP] + ATP => hexadecanoyl-[ACP] + AMP + diphosphate [RHEA:63628] PMID:19436070
  dodecanoate + ATP + H(+) => dodecanoyl-AMP + diphosphate [RHEA:43712] PMID:19477415, PMID:23364516, PMID:26900152, PMID:27590338
  tetradecanoate + ATP + H(+) => tetradecanoyl-AMP + diphosphate [RHEA:43704] PMID:19477415, PMID:26900152
  hexadecanoate + ATP + H(+) => hexadecanoyl-AMP + diphosphate [RHEA:43708] PMID:19182784, PMID:19477415
  Regulation: Fatty acyl-AMP ligase activity and transferase activity onto Pks13 are both inhibited by phosphorylation (PubMed:27590338). The acyl-AMP ligase activity is inhibited by the alkylphosphate ester of AMP, adenosine 50-dodecylphosphate (AMPC12) (PubMed:19477415, PubMed:26900152). Also inhibited by eicosyl-AMP (AMPC20) (PubMed:26900152). Loading of the acyl-AMP onto Pks13 is inhibited by 5'-O-[N-(11-phenoxyundecanoyl)sulfamoyl]adenosine (PhU-AMS) (PubMed:27547819).
  Evidence for the pathway: experimental (PMID:19436070, PMID:19477415)
Member: F420-dependent hydroxymycolic acid dehydrogenase, gene fgd2 (Rv0132c), UniProt P96809, EC 1.1.98.-
  Regulation: Is inhibited by the anti-tuberculous drug PA-824, a bicyclic 4-nitroimidazole class compound (PubMed:24349169). Therefore, this is consistent with the finding that PA-824 inhibits the formation of K-MAs and causes an accumulation of hydroxymycolic acids (H-MAs) in M.tuberculosis (PubMed:10879539).
  Location: Cell envelope
  Function: Catalyzes the coenzyme F420-dependent oxidation of hydroxymycolic acids (H-MAs) to ketomycolic acids (K-MAs), a lipid class making up the mycobacterial pseudo-outer membrane and over one-third of the dry weight of M.tuberculosis (PubMed:24349169). Does not exhibit F420-dependent glucose-6-phosphate dehydrogenase (FGD) activity (PubMed:23110042).
  Evidence for the pathway: experimental (PMID:24349169)
Member: Enoyl-[acyl-carrier-protein] reductase [NADH], gene inhA (Rv1484), UniProt P9WGR1, EC 1.3.1.9
  a (2E)-enoyl-[ACP] + NADH + H(+) => a 2,3-saturated acyl-[ACP] + NAD(+) [RHEA:10240] PMID:7599116
  a (2E)-enoyl-CoA + NADH + H(+) => a 2,3-saturated acyl-CoA + NAD(+) [RHEA:18177] PMID:10521269, PMID:20864541, PMID:21143326, PMID:22987724, PMID:7599116
  (2E)-octenoyl-[ACP] + NADH + H(+) => octanoyl-[ACP] + NAD(+) [RHEA:41528] PMID:7599116
  (2E)-octenoyl-CoA + NADH + H(+) => octanoyl-CoA + NAD(+) [RHEA:63232] PMID:20864541, PMID:22987724, PMID:7599116
  (2E)-dodecenoyl-CoA + NADH + H(+) => dodecanoyl-CoA + NAD(+) [RHEA:45408] PMID:10521269, PMID:21143326, PMID:7599116
  (2E)-hexadecenoyl-CoA + NADH + H(+) => hexadecanoyl-CoA + NAD(+) [RHEA:46072] PMID:7599116
  (2E)-eicosenoyl-CoA + NADH + H(+) => eicosanoyl-CoA + NAD(+) [RHEA:46076] PMID:7599116
  (2E)-tetracosenoyl-CoA + NADH + H(+) => tetracosanoyl-CoA + NAD(+) [RHEA:46080] PMID:7599116
  Regulation: InhA activity is controlled via phosphorylation: phosphorylation on Thr-266 decreases InhA activity (5-fold reduction) and likely negatively regulates biosynthesis of mycolic acids and growth of the bacterium (PubMed:20864541, PubMed:21143326). The antitubercular pro-drug isoniazid (INH) is oxidatively activated by the catalase-peroxidase KatG and then covalently binds NAD to form an adduct that inhibits the activity of InhA (PubMed:14623976, PubMed:9417034, Ref.5). The inhibitory adduct is the isonicotinic-acyl-NADH where the isonicotinic-acyl group replaces the 4S (and not the 4R) hydrogen of NADH (PubMed:9417034). Similarly, the antitubercular pro-drugs ethionamide (ETH) and prothionamide (PTH) are activated by the flavoprotein monooxygenase EthA, and forms an adduct with NAD (ETH-NAD and PTH-NAD, respectively) that is a tight-binding inhibitor of InhA (PubMed:17227913). Is inhibited by triclosan and derivatives, pyrazole derivative Genz-8575, indole-5-amide Genz-10850, alkyl diphenyl ethers, pyrrolidine carboxamides, arylamides, pyridomycin, methyl-thiazoles, 4-hydroxy-2-pyridones, and N-benzyl-4-((heteroaryl)methyl)benzamides (PubMed:12606558, PubMed:17034137, PubMed:17163639, PubMed:17723305, PubMed:19130456, PubMed:20200152, PubMed:22987724, PubMed:24107081, PubMed:24616444, PubMed:25568071). Pyridomycin shows a unique mode of InhA inhibition by simultaneously blocking parts of the NADH and the lipid substrate-binding pocket of InhA (PubMed:24292073). Is also inhibited by thiadiazole compounds, that have very attractive antitubercular properties (PubMed:27428438).
  Function: Enoyl-ACP reductase of the type II fatty acid syntase (FAS-II) system, which is involved in the biosynthesis of mycolic acids, a major component of mycobacterial cell walls (PubMed:25227413). Catalyzes the NADH-dependent reduction of the double bond of 2-trans-enoyl-[acyl-carrier protein], an essential step in the fatty acid elongation cycle of the FAS-II pathway (PubMed:7599116). Shows preference for long-chain fatty acyl thioester substrates (>C16), and can also use 2-trans-enoyl-CoAs as alternative substrates (PubMed:7599116). The mycobacterial FAS-II system utilizes the products of the FAS-I system as primers to extend fatty acyl chain lengths up to C56, forming the meromycolate chain that serves as the precursor for final mycolic acids (PubMed:25227413).
  Function: Is the primary target of the first-line antitubercular drug isoniazid (INH) and of the second-line drug ethionamide (ETH) (PubMed:12406221, PubMed:16906155, PubMed:17227913, PubMed:8284673). Overexpressed inhA confers INH and ETH resistance to M.tuberculosis (PubMed:12406221). The mechanism of isoniazid action against InhA is covalent attachment of the activated form of the drug to the nicotinamide ring of NAD and binding of the INH-NAD adduct to the active site of InhA (PubMed:16906155, PubMed:9417034). Similarly, the ETH-NAD adduct binds InhA (PubMed:17227913).
  Evidence for the pathway: curator inference (PMID:25227413)
Member: 3-oxoacyl-[acyl-carrier-protein] synthase 1, gene kasA (Rv2245), UniProt P9WQD9, EC 2.3.1.293
  an ultra-long-chain mono-unsaturated fatty acyl-[ACP] + malonyl-[ACP] + H(+) => a 3-oxo-ultra-long-chain mono-unsaturated fatty acyl-[ACP] + holo-[ACP] + CO2 [RHEA:65312] PMID:11600501, PMID:12464486, PMID:24108128
  hexadecanoyl-[ACP] + malonyl-[ACP] + H(+) => 3-oxooctadecanoyl-[ACP] + holo-[ACP] + CO2 [RHEA:41916] PMID:11600501, PMID:12023885, PMID:16873379, PMID:22017312
  Regulation: Phosphorylation decreases the condensation activity.
  Location: Cytoplasm
  Function: Part of the mycobacterial fatty acid elongation system FAS-II, which is involved in mycolic acid biosynthesis. Catalyzes the elongation of long chain acyl-ACP substrates by the addition of two carbons from malonyl-ACP to an acyl acceptor (PubMed:11600501, PubMed:12023885, PubMed:12464486, PubMed:16873379, PubMed:22017312, PubMed:24108128). Involved in the initial extension of the mycolate chain and forms monounsaturated fatty acids that averaged 40 carbons in length (PubMed:12464486).
  Evidence for the pathway: experimental (PMID:12023885, PMID:12464486, PMID:11600501, PMID:19604470)
Member: 3-oxoacyl-[acyl-carrier-protein] synthase 2, gene kasB (Rv2246), UniProt P9WQD7, EC 2.3.1.294
  an ultra-long-chain di-unsaturated fatty acyl-[ACP] + malonyl-[ACP] + H(+) => a 3-oxo-ultra-long-chain di-unsaturated fatty acyl-[ACP] + holo-[ACP] + CO2 [RHEA:65308] PMID:11600501, PMID:12464486
  hexadecanoyl-[ACP] + malonyl-[ACP] + H(+) => 3-oxooctadecanoyl-[ACP] + holo-[ACP] + CO2 [RHEA:41916] PMID:11600501, PMID:16873379
  Regulation: Phosphorylation decreases the condensing activity of KasB and leads to the production of shorter mycolic acids, which is associated to dramatic phenotype changes, such as loss of acid-fastness, increase of cell wall permeability, severe attenuation in infected mice and defect in macrophage colonization.
  Location: Cytoplasm
  Function: Part of the mycobacterial fatty acid elongation system FAS-II, which is involved in mycolic acid biosynthesis. Catalyzes the elongation of long chain acyl-ACP substrates by the addition of two carbons from malonyl-ACP to an acyl acceptor (PubMed:11600501, PubMed:12464486, PubMed:16873379). Involved in extension of the mycolate chains to full lengths and produces longer chain multiunsaturated hydrocarbons averaging 54 carbons in length (PubMed:12464486). Essential for resistance to macrophage antimicrobial activity (PubMed:12950920).
  Evidence for the pathway: experimental (PMID:12464486, PMID:12950920, PMID:17360388, PMID:22516756, PMID:11600501)
Member: 3-oxoacyl-[acyl-carrier-protein] reductase MabA, gene mabA (Rv1483), UniProt P9WGT3, EC 1.1.1.100, 1.1.1.36
  a 3-oxoacyl-[ACP] + NADPH + H(+) => a (3R)-hydroxyacyl-[ACP] + NADP(+) [RHEA:17397] PMID:19685079
  a 3-oxoacyl-CoA + NADPH + H(+) => a (3R)-3-hydroxyacyl-CoA + NADP(+) [RHEA:22256] PMID:11932442, PMID:17059223, PMID:18155153, PMID:9802011
  acetoacetyl-CoA + NADPH + H(+) => (3R)-3-hydroxybutanoyl-CoA + NADP(+) [RHEA:45796] PMID:11932442, PMID:17059223, PMID:18155153, PMID:9802011
  3-oxooctanoyl-CoA + NADPH + H(+) => (3R)-hydroxyoctanoyl-CoA + NADP(+) [RHEA:45844] PMID:11932442
  3-oxododecanoyl-CoA + NADPH + H(+) => (3R)-3-hydroxydodecanoyl-CoA + NADP(+) [RHEA:45848] PMID:11932442
  Regulation: Phosphorylation alters the activity, and subsequently mycolic acid biosynthesis (PubMed:20178986). In vitro, activity is efficiently inhibited by isoniazid. Acts by forming an isonicotinoyl-NADP adduct that binds to the MabA active site (PubMed:14693546).
  Location: Secreted, cell wall
  Function: Part of the mycobacterial fatty acid elongation system FAS-II, which is involved in mycolic acid biosynthesis (PubMed:11932442). Catalyzes the NADPH-dependent reduction of beta-ketoacyl derivatives, the second step of the FAS-II elongation cycle (PubMed:11932442, PubMed:17059223, PubMed:18155153, PubMed:19685079, PubMed:9802011). May preferentially metabolize long-chain substrates (C8-C20) (PubMed:11932442). Can use CoA derivatives as substrates in vitro (PubMed:11932442, PubMed:17059223, PubMed:18155153, PubMed:9802011).
  Evidence for the pathway: experimental (PMID:20178986, PMID:11932442)
Member: Mycolic acid methyltransferase MmaA1, gene mmaA1 (Rv0645c), UniProt P9WPB1, EC 2.1.1.-
  Function: Involved in the conversion of a cis-olefin into a trans-olefin with concomitant introduction of an allylic methyl branch at the proximal position of the precursor to both the methoxy and ketomycolic acids. It directly affects the cis- to trans ratio and indirectly affects the keto to methoxy ratio.
Member: Cyclopropane mycolic acid synthase MmaA2, gene mmaA2 (Rv0644c), UniProt Q79FX6, EC 2.1.1.79
  a 1-acyl-2-(9Z)-enoyl-sn-glycero-3-phospholipid + S-adenosyl-L-methionine = a 1-acyl-2-(9-cyclopronane)-acyl-sn-glycero-3-phospholipid + S-adenosyl-L-homocysteine + H(+) [RHEA:11988] PMID:12502719, PMID:20472794
  Regulation: Inhibited by S-adenosyl-N-decyl-aminoethyl (SADAE) and thiacetazone (TAC).
  Evidence for the pathway: curator inference (PMID:12502719, PMID:20472794)
Member: Methoxy mycolic acid synthase MmaA3, gene mmaA3 (Rv0643c), UniProt P0CH91, EC 2.1.1.-
  Function: Involved in the biosynthesis of methoxymycolic acid. It catalyzes the O-methylation of the hydroxy group of the hydroxymycolate to form a methyl ether.
Member: Hydroxymycolate synthase MmaA4, gene mmaA4 (Rv0642c), UniProt Q79FX8, EC 2.1.1.-
  Regulation: Inhibited by S-adenosyl-N-decyl-aminoethyl (SADAE).
  Function: Involved in the biosynthesis of hydroxymycolate, a common precursor of oxygenated mycolic acids (methoxy-mycolate and keto-mycolate). Probably transfers a methyl group from the S-adenosylmethionine (SAM) cofactor and, subsequently or simultaneously, a water molecule onto the double bound of ethylene substrates, leading to the formation of the hydroxylated product at the distal position. Involved in the activation of the antitubercular drug thiacetazone (TAC).
Member: Cyclopropane mycolic acid synthase 3, gene pcaA (Rv0470c), UniProt P9WPB3, EC 2.1.1.79
  a 1-acyl-2-(9Z)-enoyl-sn-glycero-3-phospholipid + S-adenosyl-L-methionine = a 1-acyl-2-(9-cyclopronane)-acyl-sn-glycero-3-phospholipid + S-adenosyl-L-homocysteine + H(+) [RHEA:11988] PMID:22621931
  Regulation: Regulated by PknF. Inhibited by S-adenosyl-N-decyl-aminoethyl (SADAE), thiacetazone (TAC) and dioctylamine.
  Location: Cytoplasm
Member: Polyketide synthase Pks13, gene pks13 (Rv3800c), UniProt I6X8D2, EC 2.3.1.-
  Regulation: The presence of FadD32 is necessary for the transfer of the acyl chain from the AMP carrier onto Pks13.
  Function: Involved in the biosynthesis of mycolic acids (PubMed:19436070, PubMed:23770708, PubMed:25467124). Forms, with FadD32, the initiation module of the mycolic condensation system (PubMed:19436070, PubMed:19477415, PubMed:25467124). Synthesizes, in coupled reaction with FadD32, the biosynthetic precursors of mycolic acids, alpha-alkyl beta-ketoacids, via the condensation of two long chain fatty acid derivatives, a very long meromycoloyl-AMP and a shorter 2-carboxyacyl-CoA (PubMed:19436070, PubMed:25467124). The acyl chain of the acyl-AMP produced by FadD32 is specifically transferred onto the N-terminal ACP domain of Pks13, and then transferred onto the KS domain. The extender unit carboxyacyl-CoA is specifically loaded onto the AT domain, which catalyzes the covalent attachment of the carboxyacyl chain to its active site, and its subsequent transfer onto the P-pant arm of the C-terminal ACP domain. The KS domain catalyzes the condensation between the two loaded fatty acyl chains to produce an alpha-alkyl beta-ketothioester linked to the C-ACP domain (PubMed:19436070). Then, the thioesterase-like domain acts as a transacylase and is responsible for both the release and the transfer of the alpha-alkyl beta-ketoacyl chain onto a polyol acceptor molecule, particularly trehalose, leading to the formation of the trehalose monomycolate precursor (PubMed:25467124).
  Evidence for the pathway: experimental (PMID:19436070, PMID:23770708, PMID:25467124)
